Ciclopirox Drug Metabolism Action Pathway (PW145275)

Organism: Homo sapiens
Category: Drug Action

Compounds and other labels in the diagram
Ciclopirox